valine--tRNA ligase
Rhea reaction RHEA:10704 (part 2 of 2)

Enzyme classification: EC 6.1.1.9, valine--tRNA ligase
Equation: tRNA(Val) + L-valine + ATP = L-valyl-tRNA(Val) + AMP + diphosphate
Participants:
- tRNA(Val): GENERIC:9672; reactive part AMP 3'-end residue (CHEBI:78442)
- L-valine [L-valine zwitterion]: CHEBI:57762; formula C5H11NO2, charge 0; SMILES CC(C)[C@H]([NH3+])C(=O)[O-]
- ATP [ATP(4−)]: CHEBI:30616; formula C10H12N5O13P3, charge -4; SMILES Nc1ncnc2c1ncn2[C@@H]1O[C@H](COP(=O)([O-])OP(=O)([O-])OP(=O)([O-])[O-])[C@@H](O)[C@H]1O
- L-valyl-tRNA(Val): GENERIC:9708; reactive part 3'-(L-valyl)adenylyl group (CHEBI:78537)
- AMP [adenosine 5'-monophosphate(2−)]: CHEBI:456215; formula C10H12N5O7P, charge -2; SMILES Nc1ncnc2c1ncn2[C@@H]1O[C@H](COP(=O)([O-])[O-])[C@@H](O)[C@H]1O
- diphosphate [diphosphate(3−)]: CHEBI:33019; formula HO7P2, charge -3; SMILES O=P([O-])([O-])OP(=O)([O-])O
Reaction SMILES (left to right): *P(=O)([O-])OC[C@H]1O[C@@H](N2C=NC3=C(N)N=CN=C32)[C@H](O)[C@@H]1O.CC(C)[C@H]([NH3+])C(=O)[O-].NC1=NC=NC2=C1N=CN2[C@@H]1O[C@H](COP(=O)([O-])OP(=O)([O-])OP(=O)([O-])[O-])[C@@H](O)[C@H]1O>>*P(=O)([O-])OC[C@H]1O[C@@H](N2C=NC3=C(N)N=CN=C32)[C@H](O)[C@@H]1OC(=O)[C@@H]([NH3+])C(C)C.NC1=NC=NC2=C1N=CN2[C@@H]1O[C@H](COP(=O)([O-])[O-])[C@@H](O)[C@H]1O.O=P([O-])([O-])OP(=O)([O-])O
Status: approved, chemically balanced.
Gene Ontology function: GO:0004832 valine-tRNA ligase activity
Cross-references: EcoCyc VALINE--TRNA-LIGASE-RXN; MetaCyc VALINE--TRNA-LIGASE-RXN; KEGG R03665

- Mycoplasmoides gallisepticum (strain R(low / passage 15 / clone 2)) (Mycoplasma gallisepticum): valS, Valine--tRNA ligase (Q7NAR7; by sequence model)
- Mycoplasmoides genitalium (strain ATCC 33530 / DSM 19775 / NCTC 10195 / G37) (Mycoplasma genitalium): valS, Valine--tRNA ligase (P47576; by sequence model)
- Mycoplasmoides pneumoniae (strain ATCC 29342 / M129 / Subtype 1) (Mycoplasma pneumoniae): valS, Valine--tRNA ligase (P75304; by sequence model)
- Mycoplasmopsis pulmonis (strain UAB CTIP) (Mycoplasma pulmonis): valS, Valine--tRNA ligase (Q98QV4; by sequence model)
- Mycoplasmopsis synoviae (strain 53) (Mycoplasma synoviae): valS, Valine--tRNA ligase (Q4A6B0; by sequence model)
- Nanoarchaeum equitans (strain Kin4-M): valS, Valine--tRNA ligase (Q74NF3)
- Natronomonas pharaonis (strain ATCC 35678 / DSM 2160 / CIP 103997 / JCM 8858 / NBRC 14720 / NCIMB 2260 / Gabara) (Halobacterium pharaonis): valS, Valine--tRNA ligase (Q3IUE5; by sequence model)
- Neisseria gonorrhoeae (strain ATCC 700825 / FA 1090): valS, Valine--tRNA ligase (Q5F5W0; by sequence model)
- Neisseria meningitidis serogroup A / serotype 4A (strain DSM 15465 / Z2491): valS, Valine--tRNA ligase (Q9JX22; by sequence model)
- Neisseria meningitidis serogroup B (strain ATCC BAA-335 / MC58): valS, Valine--tRNA ligase (Q9K1H7; by sequence model)
- Neurospora crassa (strain ATCC 24698 / 74-OR23-1A / CBS 708.71 / DSM 1257 / FGSC 987): cyt-20, Valine--tRNA ligase, mitochondrial (P28350)
- Nitratidesulfovibrio vulgaris (strain ATCC 29579 / DSM 644 / CCUG 34227 / NCIMB 8303 / VKM B-1760 / Hildenborough) (Desulfovibrio vulgaris): valS, Valine--tRNA ligase (Q72E47; by sequence model)
- Nitratiruptor sp. (strain SB155-2): valS, Valine--tRNA ligase (A6Q3R4; by sequence model)
- Nitrobacter winogradskyi (strain ATCC 25391 / DSM 10237 / CIP 104748 / NCIMB 11846 / Nb-255): valS, Valine--tRNA ligase (Q3SSP4; by sequence model)
- Nitrosococcus oceani (strain ATCC 19707 / BCRC 17464 / JCM 30415 / NCIMB 11848 / C-107): valS, Valine--tRNA ligase (Q3JC50; by sequence model)
- Nitrosomonas europaea (strain ATCC 19718 / CIP 103999 / KCTC 2705 / NBRC 14298): valS, Valine--tRNA ligase (Q82X51; by sequence model)
- Nitrosomonas eutropha (strain DSM 101675 / C91 / Nm57): valS, Valine--tRNA ligase (Q0AIF2; by sequence model)
- Nitrosospira multiformis (strain ATCC 25196 / NCIMB 11849 / C 71): valS, Valine--tRNA ligase (Q2YB22; by sequence model)
- Nocardia farcinica (strain IFM 10152): valS, Valine--tRNA ligase (Q5Z048; by sequence model)
- Nostoc sp. (strain PCC 7120 / SAG 25.82 / UTEX 2576): valS, Valine--tRNA ligase (Q8YX97; by sequence model)
- Oceanobacillus iheyensis (strain DSM 14371 / CIP 107618 / JCM 11309 / KCTC 3954 / HTE831): valS, Valine--tRNA ligase (Q8EPN2; by sequence model)
- Onion yellows phytoplasma (strain OY-M): valS, Valine--tRNA ligase (Q6YRJ6; by sequence model)
- Orientia tsutsugamushi (strain Boryong) (Rickettsia tsutsugamushi): valS, Valine--tRNA ligase (A5CCE0; by sequence model)
- Parabacteroides distasonis (strain ATCC 8503 / DSM 20701 / CIP 104284 / JCM 5825 / NCTC 11152): valS, Valine--tRNA ligase (A6LIG7; by sequence model)
- Parasynechococcus marenigrum (strain WH8102): valS, Valine--tRNA ligase (Q7U3N4; by sequence model)
- Pasteurella multocida (strain Pm70): valS, Valine--tRNA ligase (Q9CMK5; by sequence model)
- Pectobacterium atrosepticum (strain SCRI 1043 / ATCC BAA-672) (Erwinia carotovora subsp. atroseptica): valS, Valine--tRNA ligase (Q6DA54; by sequence model)
- Pelagibacter ubique (strain HTCC1062): valS, Valine--tRNA ligase (Q4FM20; by sequence model)
- Petrotoga mobilis (strain DSM 10674 / SJ95): valS, Valine--tRNA ligase (A9BIJ7; by sequence model)
- Phocaeicola vulgatus (strain ATCC 8482 / DSM 1447 / JCM 5826 / CCUG 4940 / NBRC 14291 / NCTC 11154) (Bacteroides vulgatus): valS, Valine--tRNA ligase (A6L3G7; by sequence model)
- Photobacterium profundum (strain SS9): valS, Valine--tRNA ligase (Q6LUW1; by sequence model)
- Photorhabdus laumondii subsp. laumondii (strain DSM 15139 / CIP 105565 / TT01) (Photorhabdus luminescens subsp. laumondii): valS, Valine--tRNA ligase (Q7MZ25; by sequence model)
- Picrophilus torridus (strain ATCC 700027 / DSM 9790 / JCM 10055 / NBRC 100828 / KAW 2/3): valS, Valine--tRNA ligase (Q6L1N5; by sequence model)
- Porphyromonas gingivalis (strain ATCC 33277 / DSM 20709 / CIP 103683 / JCM 12257 / NCTC 11834 / 2561): valS, Valine--tRNA ligase (B2RK53; by sequence model)
- Porphyromonas gingivalis (strain ATCC BAA-308 / W83): valS, Valine--tRNA ligase (Q7MVD7; by sequence model)
- Prochlorococcus marinus (strain MIT 9313): valS, Valine--tRNA ligase (Q7TUI9; by sequence model)
- Prochlorococcus marinus (strain NATL2A): valS, Valine--tRNA ligase (Q46IA7; by sequence model)
- Prochlorococcus marinus (strain SARG / CCMP1375 / SS120): valS, Valine--tRNA ligase (Q7V9I9; by sequence model)
- Prochlorococcus marinus subsp. pastoris (strain CCMP1986 / NIES-2087 / MED4): valS, Valine--tRNA ligase (Q7UZI3; by sequence model)
- Protochlamydia amoebophila (strain UWE25): valS, Valine--tRNA ligase (Q6MAM1; by sequence model)
- Pseudoalteromonas translucida (strain TAC 125): valS, Valine--tRNA ligase (Q3II73; by sequence model)
- Pseudomonas aeruginosa (strain ATCC 15692 / DSM 22644 / CIP 104116 / JCM 14847 / LMG 12228 / 1C / PRS 101 / PAO1): valS, Valine--tRNA ligase (Q9HXH0; by sequence model)
- Pseudomonas fluorescens (strain ATCC BAA-477 / NRRL B-23932 / Pf-5): valS, Valine--tRNA ligase (Q4KHT9; by sequence model)
- Pseudomonas putida (strain ATCC 47054 / DSM 6125 / CFBP 8728 / NCIMB 11950 / KT2440): valS, Valine--tRNA ligase (Q88P76; by sequence model)
- Pseudomonas savastanoi pv. phaseolicola (strain 1448A / Race 6) (Pseudomonas syringae pv. phaseolicola (strain 1448A / Race 6)): valS, Valine--tRNA ligase (Q48MF2; by sequence model)
- Pseudomonas syringae pv. syringae (strain B728a): valS, Valine--tRNA ligase (Q4ZXI0; by sequence model)
- Pseudomonas syringae pv. tomato (strain ATCC BAA-871 / DC3000): valS, Valine--tRNA ligase (Q887M3; by sequence model)
- Pseudothermotoga lettingae (strain ATCC BAA-301 / DSM 14385 / NBRC 107922 / TMO) (Thermotoga lettingae): valS, Valine--tRNA ligase (A8F8Q3; by sequence model)
- Psychrobacter arcticus (strain DSM 17307 / VKM B-2377 / 273-4): valS, Valine--tRNA ligase (Q4FQL0; by sequence model)
- Pyrobaculum aerophilum (strain ATCC 51768 / DSM 7523 / JCM 9630 / CIP 104966 / NBRC 100827 / IM2): valS, Valine--tRNA ligase (Q8ZVG2)
- Pyrococcus abyssi (strain GE5 / Orsay): valS, Valine--tRNA ligase (Q9UY55; by sequence model)
- Pyrococcus furiosus (strain ATCC 43587 / DSM 3638 / JCM 8422 / Vc1): valS, Valine--tRNA ligase (Q8U409; by sequence model)
- Pyrococcus horikoshii (strain ATCC 700860 / DSM 12428 / JCM 9974 / NBRC 100139 / OT-3): valS, Valine--tRNA ligase (O58052; by sequence model)
- Ralstonia nicotianae (strain ATCC BAA-1114 / GMI1000) (Ralstonia solanacearum): valS, Valine--tRNA ligase (Q8XX80; by sequence model)
- Rhizobium meliloti (strain 1021) (Ensifer meliloti) (Sinorhizobium meliloti): valS, Valine--tRNA ligase (Q92Q37; by sequence model)
- Rhizorhabdus wittichii (strain DSM 6014 / CCUG 31198 / JCM 15750 / NBRC 105917 / EY 4224 / RW1) (Sphingomonas wittichii): valS, Valine--tRNA ligase (A5V592; by sequence model)
- Rhodopirellula baltica (strain DSM 10527 / NCIMB 13988 / SH1): valS, Valine--tRNA ligase (Q7UXH9; by sequence model)
- Rhodopseudomonas palustris (strain ATCC BAA-98 / CGA009): valS, Valine--tRNA ligase (Q6N6N1; by sequence model)
- Rickettsia africae (strain ESF-5): valS, Valine--tRNA ligase (C3PLG3; by sequence model)
- Rickettsia akari (strain Hartford): valS, Valine--tRNA ligase (A8GPJ3; by sequence model)
- Rickettsia bellii (strain OSU 85-389): valS, Valine--tRNA ligase (A8GVS7; by sequence model)
- Rickettsia bellii (strain RML369-C): valS, Valine--tRNA ligase (Q1RJ74; by sequence model)
- Rickettsia canadensis (strain McKiel): valS, Valine--tRNA ligase (A8EZQ5; by sequence model)
- Rickettsia conorii (strain ATCC VR-613 / Malish 7): valS, Valine--tRNA ligase (Q92GR9; by sequence model)
- Rickettsia felis (strain ATCC VR-1525 / URRWXCal2) (Rickettsia azadi): valS, Valine--tRNA ligase (Q4UMX8; by sequence model)
- Rickettsia peacockii (strain Rustic): valS, Valine--tRNA ligase (C4K2L1; by sequence model)
- Rickettsia prowazekii (strain Madrid E): valS, Valine--tRNA ligase (Q9ZCN6; by sequence model)
- Rickettsia rickettsii (strain Iowa): valS, Valine--tRNA ligase (B0BUV1; by sequence model)
- Rickettsia rickettsii (strain Sheila Smith): valS, Valine--tRNA ligase (A8GTB4; by sequence model)
- Rickettsia typhi (strain ATCC VR-144 / Wilmington): valS, Valine--tRNA ligase (Q68W50; by sequence model)
- Ruegeria pomeroyi (strain ATCC 700808 / DSM 15171 / DSS-3) (Silicibacter pomeroyi): valS, Valine--tRNA ligase (Q5LP30; by sequence model)
- Saccharolobus solfataricus (strain ATCC 35092 / DSM 1617 / JCM 11322 / P2) (Sulfolobus solfataricus): valS, Valine--tRNA ligase (Q97ZK9; by sequence model)
- Saccharomyces cerevisiae (strain ATCC 204508 / S288c) (Baker's yeast): VAS1, Valine--tRNA ligase, mitochondrial (P07806)
- Salinispora arenicola (strain CNS-205): valS, Valine--tRNA ligase (A8LVI6; by sequence model)
- Salinispora tropica (strain ATCC BAA-916 / DSM 44818 / JCM 13857 / NBRC 105044 / CNB-440): valS, Valine--tRNA ligase (A4X0V0; by sequence model)
- Salmonella choleraesuis (strain SC-B67): valS, Valine--tRNA ligase (Q57GC5; by sequence model)
- Salmonella paratyphi A (strain ATCC 9150 / SARB42): valS, Valine--tRNA ligase (Q5PJB8; by sequence model)
- Salmonella typhi: valS, Valine--tRNA ligase (Q8Z118; by sequence model)
- Salmonella typhimurium (strain LT2 / SGSC1412 / ATCC 700720): valS, Valine--tRNA ligase (Q8ZK31; by sequence model)
- Schizosaccharomyces pombe (strain 972 / ATCC 24843) (Fission yeast): vas1, Valine--tRNA ligase, mitochondrial (O14160); vas2, Valine--tRNA ligase (O75005)
- Shewanella oneidensis (strain ATCC 700550 / JCM 31522 / CIP 106686 / LMG 19005 / NCIMB 14063 / MR-1): valS, Valine--tRNA ligase (Q8EBS5; by sequence model)
- Shigella boydii serotype 4 (strain Sb227): valS, Valine--tRNA ligase (Q31TK0; by sequence model)
- Shigella dysenteriae serotype 1 (strain Sd197): valS, Valine--tRNA ligase (Q328S3; by sequence model)
- Shigella flexneri: valS, Valine--tRNA ligase (Q83IM5; by sequence model)
- Shigella sonnei (strain Ss046): valS, Valine--tRNA ligase (Q3YU91; by sequence model)
- Shouchella clausii (strain KSM-K16) (Alkalihalobacillus clausii): valS, Valine--tRNA ligase (Q5WEQ4; by sequence model)
- Solibacter usitatus (strain Ellin6076): valS, Valine--tRNA ligase (Q01PF1; by sequence model)
- Sphingomonas elodea: valS, Valine--tRNA ligase (Q7X2N3; by sequence model)
- Sphingopyxis alaskensis (strain DSM 13593 / LMG 18877 / RB2256) (Sphingomonas alaskensis): valS, Valine--tRNA ligase (Q1GUM2; by sequence model)
- Staphylococcus aureus (strain COL): valS, Valine--tRNA ligase (Q5HFA8; by sequence model)
- Staphylococcus aureus (strain JH1): valS, Valine--tRNA ligase (A6U2D1; by sequence model)
- Staphylococcus aureus (strain JH9): valS, Valine--tRNA ligase (A5ITI8; by sequence model)
- Staphylococcus aureus (strain MRSA252): valS, Valine--tRNA ligase (Q6GG42; by sequence model)
- Staphylococcus aureus (strain MSSA476): valS, Valine--tRNA ligase (Q6G8R2; by sequence model)
- Staphylococcus aureus (strain MW2): valS, Valine--tRNA ligase (Q7A0P4; by sequence model)
- Staphylococcus aureus (strain Mu3 / ATCC 700698): valS, Valine--tRNA ligase (A7X383; by sequence model)
- Staphylococcus aureus (strain Mu50 / ATCC 700699): valS, Valine--tRNA ligase (Q931Q1; by sequence model)
- Staphylococcus aureus (strain N315): valS, Valine--tRNA ligase (Q99TJ8; by sequence model)
- Staphylococcus aureus (strain NCTC 8325 / PS 47): valS, Valine--tRNA ligase (Q2FXR8; by sequence model)
- Staphylococcus aureus (strain Newman): valS, Valine--tRNA ligase (A6QHJ8; by sequence model)
- Staphylococcus aureus (strain USA300 / TCH1516): valS, Valine--tRNA ligase (A8Z2I4; by sequence model)
- Staphylococcus aureus (strain USA300): valS, Valine--tRNA ligase (Q2FG72; by sequence model)
- Staphylococcus aureus (strain bovine RF122 / ET3-1): valS, Valine--tRNA ligase (Q2YTA0; by sequence model)
- Staphylococcus carnosus (strain TM300): valS, Valine--tRNA ligase (B9DND4; by sequence model)
- Staphylococcus epidermidis (strain ATCC 12228 / FDA PCI 1200): valS, Valine--tRNA ligase (Q8CS83; by sequence model)
- Staphylococcus epidermidis (strain ATCC 35984 / DSM 28319 / BCRC 17069 / CCUG 31568 / BM 3577 / RP62A): valS, Valine--tRNA ligase (Q5HNN9; by sequence model)
- Staphylococcus haemolyticus (strain JCSC1435): valS, Valine--tRNA ligase (Q4L703; by sequence model)
- Staphylococcus saprophyticus subsp. saprophyticus (strain ATCC 15305 / DSM 20229 / NCIMB 8711 / NCTC 7292 / S-41): valS, Valine--tRNA ligase (Q49Y96; by sequence model)
- Stenotrophomonas maltophilia (strain K279a): valS, Valine--tRNA ligase (B2FMS2; by sequence model)
- Stenotrophomonas maltophilia (strain R551-3): valS, Valine--tRNA ligase (B4SJ70; by sequence model)
- Streptococcus agalactiae serotype III (strain NEM316): valS, Valine--tRNA ligase (Q8E6S0; by sequence model)
- Streptococcus agalactiae serotype Ia (strain ATCC 27591 / A909 / CDC SS700): valS, Valine--tRNA ligase (Q3K2S4; by sequence model)
- Streptococcus agalactiae serotype V (strain ATCC BAA-611 / 2603 V/R): valS, Valine--tRNA ligase (Q8E1B5; by sequence model)
- Streptococcus mutans serotype c (strain ATCC 700610 / UA159): valS, Valine--tRNA ligase (Q8DSL1; by sequence model)
- Streptococcus pneumoniae (strain ATCC BAA-255 / R6): valS, Valine--tRNA ligase (Q8DQU7; by sequence model)
- Streptococcus pneumoniae serotype 4 (strain ATCC BAA-334 / TIGR4): valS, Valine--tRNA ligase (Q97S45; by sequence model)
- Streptococcus pyogenes serotype M1: valS, Valine--tRNA ligase (Q99YS1; by sequence model)
- Streptococcus pyogenes serotype M18 (strain MGAS8232): valS, Valine--tRNA ligase (Q8P040; by sequence model)
- Streptococcus pyogenes serotype M28 (strain MGAS6180): valS, Valine--tRNA ligase (Q48SA4; by sequence model)
- Streptococcus pyogenes serotype M3 (strain ATCC BAA-595 / MGAS315): valS, Valine--tRNA ligase (P0DG64; by sequence model)
- Streptococcus pyogenes serotype M3 (strain SSI-1): valS, Valine--tRNA ligase (P0DG65; by sequence model)
- Streptococcus pyogenes serotype M6 (strain ATCC BAA-946 / MGAS10394): valS, Valine--tRNA ligase (Q5XAW8; by sequence model)
- Streptococcus thermophilus (strain ATCC BAA-250 / LMG 18311): valS, Valine--tRNA ligase (Q5M5J8; by sequence model)
- Streptococcus thermophilus (strain CNRZ 1066): valS, Valine--tRNA ligase (Q5M111; by sequence model)
- Streptomyces avermitilis (strain ATCC 31267 / DSM 46492 / JCM 5070 / NBRC 14893 / NCIMB 12804 / NRRL 8165 / MA-4680): valS, Valine--tRNA ligase (Q82CA3; by sequence model)
- Streptomyces coelicolor (strain ATCC BAA-471 / A3(2) / M145): valS, Valine--tRNA ligase (O06851; by sequence model)
- Sulfolobus acidocaldarius (strain ATCC 33909 / DSM 639 / JCM 8929 / NBRC 15157 / NCIMB 11770): valS, Valine--tRNA ligase (Q4J8X1; by sequence model)
- Sulfurisphaera tokodaii (strain DSM 16993 / JCM 10545 / NBRC 100140 / 7) (Sulfolobus tokodaii): valS, Valine--tRNA ligase (Q972A3; by sequence model)
- Sus scrofa (Pig): VARS2, Valine--tRNA ligase, mitochondrial (Q767M3; by similarity)
- Symbiobacterium thermophilum (strain DSM 24528 / JCM 14929 / IAM 14863 / T): valS, Valine--tRNA ligase (Q67SJ2; by sequence model)
- Synechococcus sp. (strain ATCC 27144 / PCC 6301 / SAUG 1402/1) (Anacystis nidulans): valS, Valine--tRNA ligase (Q5N3J4; by sequence model)
- Synechocystis sp. (strain ATCC 27184 / PCC 6803 / Kazusa): valS, Valine--tRNA ligase (Q55522; by sequence model)
- Syntrophotalea carbinolica (strain DSM 2380 / NBRC 103641 / GraBd1) (Pelobacter carbinolicus): valS, Valine--tRNA ligase (Q3A253; by sequence model)
- Takifugu rubripes (Japanese pufferfish) (Fugu rubripes): vars1, Valine--tRNA ligase (P49696)
- Thermobifida fusca (strain YX): valS, Valine--tRNA ligase (Q47NK0; by sequence model)
- Thermococcus kodakarensis (strain ATCC BAA-918 / JCM 12380 / KOD1) (Pyrococcus kodakaraensis (strain KOD1)): valS, Valine--tRNA ligase (Q5JGN7; by sequence model)
- Thermoplasma acidophilum (strain ATCC 25905 / DSM 1728 / JCM 9062 / NBRC 15155 / AMRC-C165): valS, Valine--tRNA ligase (Q9HM29; by sequence model)
- Thermoplasma volcanium (strain ATCC 51530 / DSM 4299 / JCM 9571 / NBRC 15438 / GSS1): valS, Valine--tRNA ligase (Q97CR9; by sequence model)
- Thermosynechococcus vestitus (strain NIES-2133 / IAM M-273 / BP-1): valS, Valine--tRNA ligase (Q8DIS8; by sequence model)
- Thermotoga maritima (strain ATCC 43589 / DSM 3109 / JCM 10099 / NBRC 100826 / MSB8): valS, Valine--tRNA ligase (Q9X2D7; by sequence model)
- Thermus thermophilus: valS, Valine--tRNA ligase (P96142)
- Thermus thermophilus (strain ATCC 27634 / DSM 579 / HB8): valS, Valine--tRNA ligase (Q5SJ45; by sequence model)
- Thermus thermophilus (strain ATCC BAA-163 / DSM 7039 / HB27): valS, Valine--tRNA ligase (Q72JG7; by sequence model)
- Thiobacillus denitrificans (strain ATCC 25259 / T1): valS, Valine--tRNA ligase (Q3SL86; by sequence model)
- Treponema denticola (strain ATCC 35405 / DSM 14222 / CIP 103919 / JCM 8153 / KCTC 15104): valS, Valine--tRNA ligase (Q73MZ2; by sequence model)
- Treponema pallidum (strain DSM 117211 / Nichols): valS, Valine--tRNA ligase (O83998; by sequence model)
- Trichomonas vaginalis: VALS, Valine--tRNA ligase (P46216)
- Tropheryma whipplei (strain TW08/27) (Whipple's bacillus): valS, Valine--tRNA ligase (Q83I17; by sequence model)
- Tropheryma whipplei (strain Twist) (Whipple's bacillus): valS, Valine--tRNA ligase (Q83G51; by sequence model)
- Ureaplasma parvum serovar 3 (strain ATCC 700970): valS, Valine--tRNA ligase (Q9PQM4; by sequence model)
- Vairimorpha ceranae (strain BRL01) (Microsporidian parasite) (Nosema ceranae): NCER_101032, Probable valine--tRNA ligase, cytoplasmic (C4V924)
- Vibrio cholerae serotype O1 (strain ATCC 39315 / El Tor Inaba N16961): valS, Valine--tRNA ligase (Q9KP73; by sequence model)
- Vibrio parahaemolyticus serotype O3:K6 (strain RIMD 2210633): valS, Valine--tRNA ligase (Q87LG6; by sequence model)
- Vibrio vulnificus (strain CMCP6): valS, Valine--tRNA ligase (Q8DCE7; by sequence model)
- Vibrio vulnificus (strain YJ016): valS, Valine--tRNA ligase (Q7MHG1; by sequence model)
- Wigglesworthia glossinidia brevipalpis: valS, Valine--tRNA ligase (Q8D294; by sequence model)
- Wolbachia pipientis wMel: valS, Valine--tRNA ligase (Q73HS9; by sequence model)
- Wolbachia sp. subsp. Brugia malayi (strain TRS): valS, Valine--tRNA ligase (Q5GRK0; by sequence model)
- Wolinella succinogenes (strain ATCC 29543 / DSM 1740 / CCUG 13145 / JCM 31913 / LMG 7466 / NCTC 11488 / FDC 602W) (Vibrio succinogenes): valS, Valine--tRNA ligase (Q7M8H7; by sequence model)
- Xanthomonas campestris pv. campestris (strain 8004): valS, Valine--tRNA ligase (Q4UQP3; by sequence model)
- Xanthomonas campestris pv. campestris (strain ATCC 33913 / DSM 3586 / NCPPB 528 / LMG 568 / P 25): valS, Valine--tRNA ligase (Q8PCR7; by sequence model)
- Xanthomonas campestris pv. campestris (strain B100): valS, Valine--tRNA ligase (B0RVI4; by sequence model)
- Xanthomonas citri pv. citri (strain 306): valS, Valine--tRNA ligase (Q8PGQ7; by sequence model)
- Xanthomonas euvesicatoria pv. vesicatoria (strain 85-10) (Xanthomonas campestris pv. vesicatoria): valS, Valine--tRNA ligase (Q3BP98; by sequence model)
- Xanthomonas oryzae pv. oryzae (strain KACC10331 / KXO85): valS, Valine--tRNA ligase (Q5H4N5; by sequence model)
- Xanthomonas oryzae pv. oryzae (strain MAFF 311018): valS, Valine--tRNA ligase (Q2P7G5; by sequence model)
- Xanthomonas oryzae pv. oryzae (strain PXO99A): valS, Valine--tRNA ligase (B2SPF0; by sequence model)
- Xylella fastidiosa (strain 9a5c): valS, Valine--tRNA ligase (Q9PH12; by sequence model)
- Xylella fastidiosa (strain M12): valS, Valine--tRNA ligase (B0U1L1; by sequence model)
- Xylella fastidiosa (strain M23): valS, Valine--tRNA ligase (B2I6K9; by sequence model)
- Xylella fastidiosa (strain Temecula1 / ATCC 700964): valS, Valine--tRNA ligase (Q87F36; by sequence model)
- Yersinia pestis: valS, Valine--tRNA ligase (Q8ZBH1; by sequence model)
- Yersinia pseudotuberculosis serotype I (strain IP32953): valS, Valine--tRNA ligase (Q66F11; by sequence model)
- Zymomonas mobilis subsp. mobilis (strain ATCC 31821 / ZM4 / CP4): valS, Valine--tRNA ligase (Q5NLA8; by sequence model)

Literature: PMID:165186, PMID:7647112, PMID:166643, PMID:10966471
